Tcirg1 PMID:29712939
Organism: Mus musculus
Type: Gene Ontology causal activity model
Gene products: Rab27a, Rab7, Tcirg1

Activities in causal order:
1. protein binding, enabled by Tcirg1 [physical interaction: PMID 29712939]
   input: Rab7 [PMID 291712939]; Rab27a [PMID 29712939]
2. activity of Tcirg1 [mutant phenotype: PMID 29712939]
   is causally upstream of or within establishment of vesicle localization [mutant phenotype: PMID 29712939] (Osteoclasts)
3. activity of Tcirg1 [mutant phenotype: PMID 29712939]
   is causally upstream of or within step 4 (protein localization to organelle) [mutant phenotype: PMID 29712939] (osteoclasts)
4. protein localization to organelle
   input: Rab7 [PMID 29712939]
5. activity of Rab7 [direct assay: PMID 29712939]
   occurs in: lysosome [PMID 29712939]
6. activity of Rab7 [mutant phenotype: PMID 29712939]
   is causally upstream of or within, positive effect (+) establishment of vesicle localization [mutant phenotype: PMID 29712939] (osteclasts)
7. protein binding, enabled by Rab7 [physical interaction: PMID 29712939]
   input: Tcirg1 [PMID 29712939]
8. protein binding, enabled by Rab27a [physical interaction: PMID 29712939]
   input: Tcirg1 [PMID 29712939]